Mature ribosome assembly enabled by sbds Direr
Organism: Danio rerio
Type: Gene Ontology causal activity model
Gene products: sbds

Activities:
1. activity of sbds [mutant phenotype: PMID 32759502]
   is causally upstream of or within cytosolic ribosome assembly [mutant phenotype: PMID 32759502]
2. activity of sbds [mutant phenotype: PMID 32759502]
   is causally upstream of or within neutral lipid metabolic process [mutant phenotype: PMID 32759502]
Other statements:
- cytosolic ribosome assembly
- molecular_function
- sbds